# ACTG1 mutation
KEGG variant 71v1, Homo sapiens
Type: Gain of function
Gene: ACTG1  actin, cytoplasmic 2

[Variations]
* mutations; OmimVar: 102560

[Networks]
* Cytoskeleton in muscle cells (nt06539)
* Cytoskeleton in neurons (nt06541)
* Cadherin signaling (nt06549)

[Diseases]
* Deafness, autosomal dominant (H00604)
* Baraitser-Winter syndrome (H02023)

[References]
* Riviere JB et al. De novo mutations in the actin genes ACTB and ACTG1 cause Baraitser-Winter syndrome. Nat Genet 44:440-4, S1-2 (2012) doi:10.1038/ng.1091
